Organism: Homo sapiens

Regulation collected from pathway and interaction resources:
1. RTN4 (Reticulon-4) activates [this gene product] [CellTalkDB, EMBRACE, Fantom5, HPMR, Ramilowski2015, Wang, connectomeDB2020, iTALK; PMID 15694322]
2. Signalling regulators without a cited paper, each acts on [this gene product]: LTA [Guide2Pharma]
3. AR (Androgen receptor) regulates transcription of [this gene product] [HTRIdb; PMID 20610535]
4. GATA2 (Endothelial transcription factor GATA-2) induces transcription of [this gene product] [ENCODE-proximal, ORegAnno, DoRothEA confidence D; PMID 22951020]
5. Binding partners, no direction known: TRAF1 [HPRD, SPIKE; PMID 10809768, 16713569]; TRAF2 [HPRD, SPIKE; PMID 10809768, 16713569]; TRAF5 [HPRD, SPIKE; PMID 10809768, 17145710]

Intercellular roles and location: cell surface, extracellular, intracellular, plasma membrane transmembrane, receptor, transmembrane, transmembrane predicted

Target: TNFRSF19
Identifier: Q9NS68
Protein name: Tumor necrosis factor receptor superfamily member 19